aspartyl-glutamyl-valyl-aspartal
Rattus norvegicus, Comparative Toxicogenomics Database, MeSH C108637

Interactions in context:
- aspartyl-glutamyl-valyl-aspartal inhibits the reaction [Manganese results in increased activity of CASP3 protein] (PMID 21985864)
- aspartyl-glutamyl-valyl-aspartal inhibits the reaction [satratoxin G results in increased activity of CASP3 protein] (PMID 18535002)
- aspartyl-glutamyl-valyl-aspartal inhibits the reaction [Manganese results in increased cleavage of SPTAN1 protein] (PMID 21985864)

Effects on cell and tissue processes:
- aspartyl-glutamyl-valyl-aspartal inhibits the reaction [Rotenone results in increased apoptotic process], in Mesencephalon, Neurons (PMID 14622122)
